Drug: Adatanserin hydrochloride (USAN)
KEGG drug D02767

Properties:
  Formula: C21H31N5O. HCl
  Exact mass: 405.2295
  Mol weight: 405.96

Efficacy:
  Antianxiety, Antidepressant, Serotonin 5-HT1A receptor agonist, Serotonin 5-HT2 receptor antagonist

Targets:
  HTR1A
  HTR2

Pathways of the targets:
  Calcium signaling pathway (hsa04020)
  Neuroactive ligand-receptor interaction (hsa04080)
  Serotonergic synapse (hsa04726)

Class:
  Neuropsychiatric agent
  DG01483  5-HT1A-receptor agonist

Classification:
  Drug groups > Neuropsychiatric agent > DG01483  5-HT1A-receptor agonist
  Target-based classification of drugs > G Protein-coupled receptors > Rhodopsin family > Serotonin > HTR1A
  Target-based classification of drugs > G Protein-coupled receptors > Rhodopsin family > Serotonin > HTR2

Cross-references:
  CAS: 144966-96-1
  PubChem: 17396925
  LigandBox: D02767
